Methionine Metabolism in Escherichia coli
Subsystem of Feist2007_EcMetabol_flux1 (BioModels MODEL3023609334), a genome-scale metabolic model of Escherichia coli. It holds 14 reactions and 14 genes.

1. homoserine O succinyltransferase (HSST), EC 2.3.1.46
   L Homoserine + Succinyl CoA → CoA + O Succinyl L homoserine  (cytosol)
   Genes: metA [b4013]

2. O succinylhomoserine lyase L cysteine (SHSL1), EC 4.2.99.9
   L Cysteine + O Succinyl L homoserine → L Cystathionine + H + Succinate  (cytosol)
   Genes: metB [b3939]

3. cystathionine b lyase (CYSTL), EC 4.4.1.8
   L Cystathionine + H2O → L Homocysteine + Ammonium + Pyruvate  (cytosol)
   Genes: malY [b1622] or metC [b3008]

4. homocysteine S methyltransferase (HCYSMT), EC 2.1.1.10
   S Adenosyl L methionine + L Homocysteine → S Adenosyl L homocysteine + H + L Methionine  (cytosol)
   Genes: mmuM [b0261]

5. S adenosylhomocysteine nucleosidase (AHCYSNS), EC 3.2.2.9
   S Adenosyl L homocysteine + H2O → Adenine + S Ribosyl L homocysteine  (cytosol)
   Genes: mtn [b0159]

6. S ribosylhomocysteine cleavage enzyme (RHCCE), EC 4.4.1.21
   S Ribosyl L homocysteine → 4 5 dihydroxy 2 3 pentanedione + L Homocysteine  (cytosol)
   Genes: luxS [b2687]

7. 4 5 dihydroxy 2 3 pentanedione cyclization spontaneous (DHPTDCs)
   4 5 dihydroxy 2 3 pentanedione → H2O + 4 hydroxy 5 methyl 3 2H furanone  (cytosol)
   Genes: none (spontaneous)

8. Homocysteine Methyltransferase (HCYSMT2), EC 2.1.1.10
   L Homocysteine + S Methyl L methionine → H + 2 L Methionine  (cytosol)
   Genes: mmuM [b0261]

9. methionine adenosyltransferase (METAT), EC 2.5.1.6
   ATP + H2O + L Methionine → S Adenosyl L methionine + Phosphate + Diphosphate  (cytosol)
   Genes: metK [b2942]

10. methionine oxidation spontaneous (METOX1s)
   Hydrogen peroxide + L Methionine → H2O + L Methionine Sulfoxide  (cytosol)
   Genes: none (spontaneous)

11. L methionine S oxide reductase (METSOXR1), EC 1.8.4.5
   L Methionine Sulfoxide + Reduced thioredoxin → H2O + L Methionine + Oxidized thioredoxin  (cytosol)
   Genes: (msrA [b4219] and trxC [b2582]) or (msrA [b4219] and trxA [b3781])

12. methionine oxidation 2 spontaneous (METOX2s)
   Hydrogen peroxide + L Methionine → H2O + L methionine R sulfoxide  (cytosol)
   Genes: none (spontaneous)

13. L methionine R sulfoxide reductase (METSOXR2), EC 1.8.4.14
   L methionine R sulfoxide + Reduced thioredoxin → H2O + L Methionine + Oxidized thioredoxin  (cytosol)
   Genes: (msrB [b1778] and trxC [b2582]) or (msrB [b1778] and trxA [b3781])

14. methionine synthase (METS), EC 2.1.1.13
   5 Methyltetrahydrofolate + L Homocysteine → H + L Methionine + 5 6 7 8 Tetrahydrofolate  (cytosol)
   Genes: metH [b4019] or metE [b3829]